Relations of Homo sapiens NHERF4 in Comparative Toxicogenomics Database, through Pathway Commons
This database curates links between chemicals and genes. Its gene-to-gene pairs are inferred by rule, often only because both genes are linked to the same chemical, so the cited papers may not show a direct effect.

NHERF4 is affected by 2,3,7,8-tetrachlorodibenzodioxine [PMID 21296121]; Arsenic [PMID 25304211]; CGP 52608 [PMID 28238834]; N(alpha)-methyl-L-tryptophan [PMID 31054353]; Resveratrol [PMID 23557933]; aldehyde [PMID 25014914]; benzo[a]pyrene [PMID 32234424]; butanal [PMID 26079696]; fonofos [PMID 22847954]; paracetamol [PMID 29067470]; parathion [PMID 22847954]; pentanal [PMID 26079696]; propanal [PMID 26079696]; silicon dioxide [PMID 25895662]; sodium arsenite [PMID 29301061]; terbufos [PMID 22847954].
NHERF4 is in a complex with RORA.